Plutonium
Rattus norvegicus, Comparative Toxicogenomics Database, MeSH D011005

Plutonium results in increased mutagenesis of gene:
- Hras (PMID 9255578)
